N-methylcarbamate hydrolase
Rhea reaction RHEA:74171

Enzyme classification: EC 3.5.1.137, N-methylcarbamate hydrolase
Equation: an N-methyl carbamate ester + H2O + H(+) = an alcohol + methylamine + CO2
Left side:
- an N-methyl carbamate ester [N-methyl carbamate ester]: CHEBI:193110; formula C2H4NO2R, charge 0; SMILES *OC(=O)NC
- H2O [water]: CHEBI:15377; formula H2O, charge 0; SMILES O
- H(+) [hydron]: CHEBI:15378; formula H, charge 1; SMILES [H+]
Right side:
- an alcohol [alcohol]: CHEBI:30879; formula HOR, charge 0; SMILES *O
- methylamine [methylammonium]: CHEBI:59338; formula CH6N, charge 1; SMILES C[NH3+]
- CO2 [carbon dioxide]: CHEBI:16526; formula CO2, charge 0; SMILES O=C=O
Reaction SMILES (left to right): *OC(=O)NC.[H]O[H].[H+]>>*O.C[NH3+].O=C=O
Status: approved, chemically balanced.
Cross-references: MetaCyc RXN-22491; KEGG R12942
General form of 2 reaction(s):
- carbaryl + H2O + H(+) = 1-naphthol + methylamine + CO2 (RHEA:62380)
- carbofuran + H2O + H(+) = 2,2-dimethyl-2,3-dihydro-1-benzofuran-7-ol + methylamine + CO2 (RHEA:74191)

Literature: PMID:12149124
